LAT (linker for activation of T cells)
Signalling relations curated in SPIKE. Organism: Homo sapiens.

Upstream: PTPRJ inhibits (-) LAT by dephosphorylation [Baker 2001, PMID 11259588]
Upstream: ITK activates (+) LAT by phosphorylation [Perez-Villar 2002, PMID 12186560]
Upstream: SP1 activates (+) LAT by transcription regulation [Whitten 2008, PMID 18343609]
Interacts with: MAP4K1 [PMID 11279207]; GRAP (IP) [PMID 16713569]; CD4 (IP) [PMID 10562325, 16189514]; SLK [PMID 16938345]; FCGR2A (IP) [PMID 16189514]; PLCG2 (IP) [PMID 16189514]; PLCG1 (IP) [PMID 10811803, 16467851, 16713569, 16938345]; PIK3R1 (IP) [PMID 16713569]; ZAP70 [PMID 16906159]; CBL (IP) [PMID 16713569]; FCGR1A (IP) [PMID 16189514]; VAV1 (IP) [PMID 12186560, 16713569]; PTPN1 [PMID 12857726]; GRAP2 (IP) [PMID 10811803, 16189514]; LCP2 (IP) [PMID 10811803, 16189514]; CD8A [PMID 10562325]; GAB2 [PMID 11572860]; GRB2 (IP) [PMID 12186560, 16713569, 16906159, 16938345]; SHB [PMID 10488157]; SLA (IP) [PMID 10449770, 16189514]; SOS1 (IP) [PMID 16713569]; SYK (IP) [PMID 16189514]